Reaction: Chondroitin sulfate A (GalNAc4S-GlcA) proteoglycan + H2O = Protein serine + Chondroitin sulfate A (GalNAc4S-GlcA), free chain
Not balanced or not checked.
Compounds:
- Chondroitin sulfate A (GalNAc4S-GlcA) proteoglycan (MNXM7169; biggM:cspg_a)
- H2O (WATER; mnx:WATER), H2O, charge 0, SMILES [H]O[H]
- Protein serine (MNXM728739; chebi:8572), C4H6N2O3*2, charge 0, SMILES [*]NC(=O)[C@H](CO)NC([*])=O
- Chondroitin sulfate A (GalNAc4S-GlcA), free chain (MNXM8400; biggM:cs_a)

The same reaction in each source database:
- BiGG: Protein-linked serine residue (glycosaminoglycan attachment site) + Chondroitin sulfate A (GalNAc4S-GlcA), free chain = Chondroitin sulfate A (GalNAc4S-GlcA) proteoglycan + H2O H2O

Names: Chondroitin sulfate A proteoglycan protease, lysosome (endosome)

Source identifiers: BiGG CSAPASEly
MetaNetX MNXR96921
